Transcription factor: PHOX2B (paired like homeobox 2B)
Organism: Homo sapiens
Source: OmniPath curated transcription factor targets

Targets, with the resources that list them (6):
- ALK (ALK receptor tyrosine kinase): CollecTRI, DoRothEA, ExTRI, GEREDB, TRRUST; PMID 20957039
- DBH (dopamine beta-hydroxylase): CollecTRI, DoRothEA, ExTRI, GEREDB, GOA, PAZAR, TRRUST; PMID 10395798, 11034547, 15888479, 16280598, 19573018, 20875861, 23873030, 9798905
- MSX1 (msh homeobox 1): CollecTRI, DoRothEA, TRRUST; PMID 18201699
- PHOX2A (paired like homeobox 2A): CollecTRI, DoRothEA, ExTRI, NTNU.Curated, Pavlidis2021, TFactS, TRRUST; PMID 11549713, 11752063, 15888479
- PHOX2B (paired like homeobox 2B): CollecTRI, DoRothEA, ExTRI, GOA, HTRI, HTRIdb, PAZAR, TFactS; PMID 10395798, 16144830, 16280598, 23103552
- TLX2 (T cell leukemia homeobox 2): CollecTRI, DoRothEA, ExTRI, GEREDB, PAZAR, TRRUST; PMID 16402914, 17505528, 20044949
